1,4-dihydroxy-2-naphthoate biosynthesis in Pasteurella multocida (strain Pm70)

Class: Quinol/quinone metabolism

Sub-pathway: 1,4-dihydroxy-2-naphthoate from chorismate
Step 1 of 7: Isochorismate synthase MenF, gene menF (PM0053), UniProt Q9CPI5, EC 5.4.4.2
  chorismate = isochorismate [RHEA:18985]
  Cofactors: Mg(2+)
  Function: Catalyzes the conversion of chorismate to isochorismate.
  Evidence for the pathway: by sequence model
Step 2 of 7: 2-succinyl-5-enolpyruvyl-6-hydroxy-3-cyclohexene-1-carboxylate synthase, gene menD (PM0054), UniProt Q9CPI4, EC 2.2.1.9
  isochorismate + 2-oxoglutarate + H(+) = 5-enolpyruvoyl-6-hydroxy-2-succinyl-cyclohex-3-ene-1-carboxylate + CO2 [RHEA:25593]
  Cofactors: Mg(2+), Mn(2+), thiamine diphosphate
  Evidence for the pathway: by sequence model
Step 4 of 7: o-succinylbenzoate synthase, gene menC (PM1094), UniProt Q9CLV7, EC 4.2.1.113
  (1R,6R)-6-hydroxy-2-succinyl-cyclohexa-2,4-diene-1-carboxylate = 2-succinylbenzoate + H2O [RHEA:10196]
  Cofactors: a divalent metal cation
  Function: Converts 2-succinyl-6-hydroxy-2,4-cyclohexadiene-1-carboxylate (SHCHC) to 2-succinylbenzoate (OSB).
  Evidence for the pathway: by sequence model
Step 6 of 7: 1,4-dihydroxy-2-naphthoyl-CoA synthase, gene menB (PM1096), UniProt Q9CLV5, EC 4.1.3.36
  2-succinylbenzoyl-CoA + H(+) = 1,4-dihydroxy-2-naphthoyl-CoA + H2O [RHEA:26562]
  Cofactors: hydrogencarbonate
  Evidence for the pathway: by sequence model
